Pathway figure: Control of Macrophage Inflammation by P2Y Purinergic Receptors
Paper: Control of Macrophage Inflammation by P2Y Purinergic Receptors. Dominik Klaver, et al. Cells. 2021 May;10(5):1098. PMC8147772, F2
Automatic matches of the figure's words to Homo sapiens gene names (unchecked): TLR4, MYD88, ADAM17
Automatic matches of the figure's words to Mus musculus gene names (unchecked): Tlr4, Myd88, Adam17

Caption: P2Y11 receptor-mediated anti-inflammatory responses. TLR4/IL-1R signaling via MyD88/NF-KB/ERK is a major pathway of macrophage activation. In anti-inflammatory M2 macrophages, the ATP-activated P2Y11 receptor can couple to Gs proteins causing an increase in intracellular cyclic AMP (cAMP), which on the one hand blocks TLR4-induced TNF-α secretion, and on the other, promotes the release of soluble tumor necrosis factor TNF receptor 2 (sTNFR2) via IL-1 receptor-mediated activation of metalloprotease ADAM17, also known as tumor necrosis factor-α converting enzyme (TACE). Abbreviations: ATP, adenosine triphosphate; extracellular signal-regulated kinase (ERK); IL, interleukin; LPS, lipopolysaccharide; nuclear factor kappa-Β; MyD88 (myleoid differentiation primary-response protein 88); TLR, Toll-like receptor.
